pyridine
Mus musculus, Comparative Toxicogenomics Database, MeSH C023666

Pyridine results in increased expression of protein:
- Cyp1a1, CYP2B1 (PMID 7511897)

Pyridine results in increased activity of protein:
- Cyp1a1 (PMID 7511897)

Pyridine results in increased expression of mRNA:
- Cyp1a1 (PMID 7511897)
